Possible Homo sapiens genes, matched automatically to the figure's text: ENG, BMPR2, TBX4, ATP13A3, SOX17, BMP10, ACVRL1, AQP1, KCNK3, CAV1, VV, ABCC8

Caption: Advances in high throughput sequencing have allowed for new genetic causes of PH to be identified. Beyond bone morphogenetic protein receptor 2 (BMPR2) and related pathway members (endoglin and ACVRL1) and the ligand BMP9, these include mutations in SMAD9, and membrane-related proteins caveolin 1 (CAV1), the potassium channel Two Pore Domain Channel Subfamily K Member 3 (KCNK3), aquaporin-1 (AQP1), and the sulfonylurea receptor 1 protein of the ATP-sensitive potassium channel (ABCC8). Other variants have been identified in the transcription factors T-box transcription factor 4 (TBX4) and SRY-box transcription factor 17 (SOX17) as well as the endosomal ATPase polyamine transporter (ATP13A3). Eukaryotic translation initiation factor-2-α kinase 4 (EIF2AK4) has also recently been associated with pulmonary veno-occlusive disease and pulmonary capillary hemangiomatosis.From Southgate L, Machado RD, Graf S, Morrell NW. Molecular genetic framework underlying pulmonary arterial hypertension. Nat Rev Cardiol. 2020;17(2):85–95; with permission.
Paper: Integrative omics to characterize and classify pulmonary vascular disease. Jane A. Leopold, et al. Clin Chest Med. ;42(1):195-205. PMC7875152, F2
Pathway figure: Genetic causes of PH
